Pathway: lipopolysaccharide biosynthesis
Organism: Vibrio parahaemolyticus serotype O3:K6 (strain RIMD 2210633)

Class: Bacterial outer membrane biogenesis

Member: 2-dehydro-3-deoxyphosphooctonate aldolase, gene kdsA (VP0747), UniProt Q87RN0, EC 2.5.1.55
  D-arabinose 5-phosphate + phosphoenolpyruvate + H2O = 3-deoxy-alpha-D-manno-2-octulosonate-8-phosphate + phosphate [RHEA:14053]
  Location: Cytoplasm
  Evidence for the pathway: by sequence model
Member: 3-deoxy-manno-octulosonate cytidylyltransferase, gene kdsB (VP0984), UniProt Q87R14, EC 2.7.7.38
  3-deoxy-alpha-D-manno-oct-2-ulosonate + CTP = CMP-3-deoxy-beta-D-manno-octulosonate + diphosphate [RHEA:23448]
  Location: Cytoplasm
  Evidence for the pathway: by sequence model
